YIPF4 (Homo sapiens): relations recorded in Comparative Toxicogenomics Database
This database curates links between chemicals and genes. Its gene-to-gene pairs are inferred by rule, often only because both genes are linked to the same chemical, so the cited papers may not show a direct effect.

YIPF4 has its expression controlled by PIK3CA [PMID 20453058].
YIPF4 is affected by (-)-epigallocatechin 3-gallate [PMID 22079256]; CGP 52608 [PMID 28238834]; Lactic Acid [PMID 30851411]; N(alpha)-methyl-L-tryptophan [PMID 31054353]; Nor-9-carboxy-delta9-THC [PMID 30521419]; Resveratrol [PMID 23557933]; aflatoxin M1 [PMID 30928695]; benzo[a]pyrene [PMID 27901495]; bisphenol A [PMID 21786754, 30903817, 31601247]; copper(II) sulfate [PMID 19549813]; cyclosporin A [PMID 25562108, 27989131]; dicrotophos [PMID 28302478]; diuron [PMID 35967413]; hydrogen peroxide [PMID 18951874]; ivermectin [PMID 32959892]; leflunomide [PMID 28988120]; ozone [PMID 35430440]; potassium chromate [PMID 22079256]; sodium arsenite [PMID 34032870]; sunitinib [PMID 31533062]; theophylline [PMID 18951874]; valproic acid [PMID 29154799].
YIPF4 is in a complex with RORA.